Transport systems of one family in the Transporter Classification Database (β-Barrel Porins).

Putative Trichomonas Hydrogenosome Porin-1 of 302 aas and 16 predicted β-strands (Rada et al. 2011).
  Example: Porin-1 of Trichomonas vaginalis
  Protein: A2DKZ6 - Uncharacterized protein - Trichomonas vaginalis

Homologue of Porin 1 of 397 aas with 1 N-terminal TMS and 17 predicted transmembrane β-strands.
  Example: Porin-1 of Tritrichomonas foetus
  Protein: OHT04051 - OHT04051.1 hypothetical protein TRFO_28480 - Tritrichomonas foetus

Putative porin of 376 aas.
  Example: Porin of Tritrichomonas musculus
  Protein: KAK8893631.1 - hypothetical protein M9Y10_022056 - Tritrichomonas musculus

Putative porin of 314 aas.
  Example: Porin of Trichomonas vaginalis G3
  Protein: XP_001328921.1 - porin domain-containing protein - Trichomonas vaginalis G3

Together, these records describe The Putative Trichomonas Porin-1 (T-Porin-1) Family (TC 1.B.90).